# Hypodontia
Organism: Homo sapiens
Source: DisGeNet, disease

Members (14):
1. AXIN2, EDA, EDARADD, FGFR1, IRF6, IRX5, LRP6, LTBP3, MSX1, PAX9, SUMO1, TGFA, WNT10A, WNT10B